Pathway figure: Multilayered regulation of secondary metabolism in medicinal plants
Paper: Multilayered regulation of secondary metabolism in medicinal plants. Yan Zhao, et al. Mol Hortic. 2023;3:11. PMC10514987, F5
Text mining of the figure suggests these Homo sapiens genes: BAS

Caption: Regulatory mechanisms of miRNAs in terpenoid biosynthesis, phenolic biosynthesis, and alkaloid biosynthesis in medicinal plants. A large number of miRNAs participate in secondary metabolite synthesis by cleaving or repressing target mRNA. The modulating role of miRNA redirects secondary metabolites in plant cells for a specific biosynthetic pathway, thereby enhancing the production of therapeutic plant metabolites. The graph summarizes the current knowledge and understanding of miRNA and its role in the regulation, biosynthesis, and accumulation of secondary metabolites in plants, including alkaloids, terpenoids, and flavonoids. AACT, acetoacetyl CoA thiolase; HMGS, HMG-CoA synthase; HMGR, HMG-CoA reductase; MVK, mevalonate kinase; PMK, phosphomevalonate kinase; PMD, mevalonate diphosphate decarboxylase; IPPI (isopentenyl diphosphate isomerase); DXS, 1-deoxy-D-xylulose-5-phosphate synthase; DXR, 1-deoxy-D-xylulose 5-phosphate reductoisomerase; MCT, 2-C-methyl-D-erythritol 4-phosphate cytidylyltransferase; CMK, CDP-ME kinase; MDS, 2-C-methyl-D-erythritol 2,4-cyclodiphosphate synthase; HDS, (E)-4-hydroxy-3-methylbut-2-enyl diphosphate synthase; HDR, (E)-4-hydroxy-3-methylbut-2-enyl diphosphate reductase; FPPS, farnesyl diphosphate synthase; SQS, squalene synthase; SE, squalene epoxidase; β-AS, β-amyrin synthase; CAS, cycloartenol synthase; CYPs, cytochrome P450s; GTs, glandular trichomes. PAL, Phe ammonia-lyase; C4H, cinnamate-4-hydroxylase; 4CL, 4-coumaroyl:CoA-ligase; CHS, chalcone synthase; CHI, chalcone isomerase; F3H, flavanone 3-hydroxylase; FNS, flavones synthase; FLS, flavonol synthase; F3'H, flavonoid 3'-hydroxylase; DFR, dihydroflavonol 4-reductase; ANS, anthocyanidin synthase; UGT, UDP-glycosyltransferase; TYDC, tyrosine/dopa decarboxylase; HMGS, HMG-CoA synthase; NCS, norcoclaurine synthase; 6-OMT, 6-O-methyltransferase; CYP80B1, (S)-N-methylcoclaurine-3'-hydroxylase; 7-OMT, 7-O-methyltransferase; 4’-OMT, 4′-O- methyltransferase
